Reaction: AG-3-nitrotyrosine (MNXM162303) + 2-Aminobenzoyl-VIK (MNXM165853) = 2-Aminobenzoyl-VIKAG-3-nitrotyrosine (MNXM165854) + H2O (WATER)
Not balanced or not checked.
Compounds:
- AG-3-nitrotyrosine (MNXM162303; sabiorkM:26027)
- 2-Aminobenzoyl-VIK (MNXM165853; sabiorkM:26058)
- 2-Aminobenzoyl-VIKAG-3-nitrotyrosine (MNXM165854; sabiorkM:26059)
- H2O (WATER; mnx:WATER), H2O, charge 0, SMILES [H]O[H]

The same reaction in each source database:
- SABIO-RK: H2O + 2-Aminobenzoyl-VIKAG-3-nitrotyrosine = AG-3-nitrotyrosine + 2-Aminobenzoyl-VIK

Names: streptopain
EC numbers: 3.4.22.10 (streptopain)
Source identifiers: SABIO-RK 10908
MetaNetX MNXR130145
